glycogen biosynthesis II (from UDP-D-Glucose)

Source: MetaCyc pathway diagram

Processes:
1. a [glycogenin] + UDP-α-D-glucose => H+ + an α-D-glucosyl-[glycogenin] + UDP
   catalysed by: glycogenin 1 (needs or is activated by Mn2+) (inhibited by UDP, maltose, UTP); glycogenin 2
2. UDP-α-D-glucose + an α-D-glucosyl-[glycogenin] => UDP + (1,4-α-D-glucosyl)n-glucosyl glucogenin + H+
   catalysed by: glycogenin 2; glycogenin 1 (needs or is activated by Mn2+) (inhibited by UDP, maltose, UTP)
3. a glucosylated glycogenin + UDP-α-D-glucose => UDP + a glucosylated glycogenin
   catalysed by: glycogen synthase (needs or is activated by β-D-glucose 6-phosphate) (inhibited by UDP)
4. a glucosylated glycogenin => a glycogen
   catalysed by: 1,4-α-glucan branching enzyme

Identifier: PWY-5067
